MNXR193044: reaction in the MetaNetX namespace

Reaction: UDP + beta-D-Glc-(1->3)-6-O-succinoyl-beta-D-Glc-(1->3)-beta-D-Glc-(1->6)-beta-D-Glc-(1->6)-beta-D-Glc-(1->4)-6-O-acetyl-beta-D-Glc-(1->4)-beta-D-Glc-(1->3)-alpha-D-Gal-PP-Und + H(+) = 6-O-succinoyl-beta-D-Glc-(1->3)-beta-D-Glc-(1->6)-beta-D-Glc-(1->6)-beta-D-Glc-(1->4)-6-O-acetyl-beta-D-Glc-(1->4)-beta-D-Glc-(1->3)-alpha-D-Gal-PP-Und + UDP-alpha-D-glucose
Mass and charge balanced.
Compounds:
- UDP (MNXM1102128; chebi:58223), C9H11N2O12P2, charge -3, SMILES O=C1C=CN([C@@H]2O[C@H](COP(=O)([O-])OP(=O)([O-])[O-])[C@@H](O)[C@H]2O)C(=O)N1
- beta-D-Glc-(1->3)-6-O-succinoyl-beta-D-Glc-(1->3)-beta-D-Glc-(1->6)-beta-D-Glc-(1->6)-beta-D-Glc-(1->4)-6-O-acetyl-beta-D-Glc-(1->4)-beta-D-Glc-(1->3)-alpha-D-Gal-PP-Und (MNXM1132312; metacycM:CPD-23232), C109H175O51P2, charge -3, SMILES C/C=C(/C)CC/C=C(/C)CC/C=C(/C)CC/C=C(/C)CC/C=C(/C)CC/C=C(/C)CC/C=C(/C)CC/C=C(/C)CC/C=C(\C)CC/C=C(\C)CC/C=C(\C)COP(=O)([O-])OP(=O)([O-])O[C@H]1O[C@H](CO)[C@H](O)[C@H](O[C@@H]2O[C@H](CO)[C@@H](O[C@@H]3O[C@H](COC(C)=O)[C@@H](O[C@@H]4O[C@H](CO[C@@H]5O[C@H](CO[C@@H]6O[C@H](CO)[C@@H](O)[C@H](O[C@@H]7O[C@H](COC(=O)CCC(=O)[O-])[C@@H](O)[C@H](O[C@@H]8O[C@H](CO)[C@@H](O)[C@H](O)[C@H]8O)[C@H]7O)[C@H]6O)[C@@H](O)[C@H](O)[C@H]5O)[C@@H](O)[C@H](O)[C@H]4O)[C@H](O)[C@H]3O)[C@H](O)[C@H]2O)[C@H]1O
- H(+) (MNXM1; mnx:PROTON), H, charge 1, SMILES [H+]
- 6-O-succinoyl-beta-D-Glc-(1->3)-beta-D-Glc-(1->6)-beta-D-Glc-(1->6)-beta-D-Glc-(1->4)-6-O-acetyl-beta-D-Glc-(1->4)-beta-D-Glc-(1->3)-alpha-D-Gal-PP-Und (MNXM1132311; metacycM:CPD-23230), C103H165O46P2, charge -3, SMILES C/C=C(/C)CC/C=C(/C)CC/C=C(/C)CC/C=C(/C)CC/C=C(/C)CC/C=C(/C)CC/C=C(/C)CC/C=C(/C)CC/C=C(\C)CC/C=C(\C)CC/C=C(\C)COP(=O)([O-])OP(=O)([O-])O[C@H]1O[C@H](CO)[C@H](O)[C@H](O[C@@H]2O[C@H](CO)[C@@H](O[C@@H]3O[C@H](COC(C)=O)[C@@H](O[C@@H]4O[C@H](CO[C@@H]5O[C@H](CO[C@@H]6O[C@H](CO)[C@@H](O)[C@H](O[C@@H]7O[C@H](COC(=O)CCC(=O)[O-])[C@@H](O)[C@H](O)[C@H]7O)[C@H]6O)[C@@H](O)[C@H](O)[C@H]5O)[C@@H](O)[C@H](O)[C@H]4O)[C@H](O)[C@H]3O)[C@H](O)[C@H]2O)[C@H]1O
- UDP-alpha-D-glucose (MNXM1364019; chebi:58885), C15H22N2O17P2, charge -2, SMILES O=C1C=CN([C@@H]2O[C@H](COP(=O)([O-])OP(=O)([O-])O[C@H]3O[C@H](CO)[C@@H](O)[C@H](O)[C@H]3O)[C@@H](O)[C@H]2O)C(=O)N1
EC numbers: 2.4.1

The same reaction in each source database:
- MetaCyc RXN-21330: UDP-alpha-D-glucose + 6-O-succinoyl-beta-D-Glc-(1->3)-beta-D-Glc-(1->6)-beta-D-Glc-(1->6)-beta-D-Glc-(1->4)-6-O-acetyl-beta-D-Glc-(1->4)-beta-D-Glc-(1->3)-alpha-D-Gal-PP-Und => beta-D-Glc-(1->3)-6-O-succinoyl-beta-D-Glc-(1->3)-beta-D-Glc-(1->6)-beta-D-Glc-(1->6)-beta-D-Glc-(1->4)-6-O-acetyl-beta-D-Glc-(1->4)-beta-D-Glc-(1->3)-alpha-D-Gal-PP-Und + UDP + H+
